# MPP10 complex
Organism: Saccharomyces cerevisiae S288C
Complex Portal accession: CPX-1893
Also called: U3 small nucleolar RNA-associated Mpp10 complex; U3 small nucleolar RNA-associated protein complex

Required for early co-transcriptional events in ribosome biogenesis, acting as an RNA chaperone to initiate ribosome assembly. IMP3 protein directly associates with the first 70 nucleotides of the U3 snoRNA, with a stem-loop structure within the hinge region, and thereby directs the preassembled MPP10 complex to the U3 preprocessome. A sub-unit of the small subunit (SSU) processome, a 2.2 MDa ribonucleoprotein complex involved in the processing, assembly and maturation of nascent pre-ribosomal RNA to form the small ribosomal subunit. The SSU processome is a giant particle composed of numerous ribosome assembly factors, including the UTP-A (CPX-1409), UTP-B (CPX-1410), UTP-C (CPX-772/CPX-771/CPX-773) and MPP10 complexes, the U3 small nucleolar ribonucleoprotein (snoRNP) and many individual proteins.

Gene Ontology: snoRNA binding (GO:0030515); Mpp10 complex (GO:0034457); rRNA primary transcript binding (GO:0042134); maturation of SSU-rRNA (GO:0030490)

Components:
IMP3 (U3 small nucleolar ribonucleoprotein protein IMP3, UniProt P32899)
MPP10 (U3 small nucleolar RNA-associated protein MPP10, UniProt P47083)
IMP4 (U3 small nucleolar ribonucleoprotein protein IMP4, UniProt P53941)

Evidence: biological system reconstruction evidence based on inference from background scientific knowledge used in manual assertion (ECO:0005547)
References: PMID 27354316, PMID 27980088